A KEGG ortholog group

Pathways
- Two-component system (map02020)
- Biofilm formation - Escherichia coli (map02026)

Functional classification
- KEGG Orthology (KO) > Brite Hierarchies > Protein families: signaling and cellular processes > Transporters
- Transporters > Other transporters > Pores ion channels

Name of this ortholog: polysaccharide biosynthesis/export protein
KEGG ortholog K01991
Symbol: wza, gfcE

Genes in model organisms
- Escherichia coli K-12 MG1655: gfcE, wza
- Synechocystis sp. PCC 6803: gumB

Cross-references
- COG: COG1596
- GO: 0015159
- TC: 1.B.18

References
- Paulsen IT et al. Computer-based analyses of the protein constituents of transport systems catalysing export of complex carbohydrates in bacteria. Microbiology 143 ( Pt 8):2685-99 (1997) PMID:9274022
